Organism: Citrobacter koseri (strain ATCC BAA-895 / CDC 4225-83 / SGSC4696)

Sub-pathway: indole and pyruvate from L-tryptophan
Step 1 of 1: Tryptophanase, gene tnaA (CKO_02849), UniProt A8AKE2, EC 4.1.99.1
  L-tryptophan + H2O = indole + pyruvate + NH4(+) [RHEA:19553]
  Cofactors: pyridoxal 5'-phosphate
  Evidence for the pathway: by sequence model

Pathway: L-tryptophan degradation via pyruvate pathway (amino-acid degradation) in Citrobacter koseri (strain ATCC BAA-895 / CDC 4225-83 / SGSC4696).
